Organism: Mus musculus
Source: miRTarBase
Content: experimentally tested microRNA to target interactions; genes are those of the organism named

Weak evidence from HITS-CLIP聽, PMID 24038734 (2):
- Ago2 (argonaute RISC catalytic subunit 2)
- Hhip (Hedgehog-interacting protein)

microRNA: hsa-miR-185-5p
